Pathway figure: Urea cycle and nitric oxide pathway
Paper: Genetic Modifiers at the Crossroads of Personalised Medicine for Haemoglobinopathies. Coralea Stephanou, et al. J Clin Med. 2019 Nov;8(11):1927. PMC6912721, F6
Candidate Homo sapiens genes, from OCR of the figure and alias matching: ARG1, CPS1, ASL, NOS1, OTC, ARG2, ASS1

Caption: Urea cycle and nitric oxide pathway. Diagram depicts enzymes and intermediates of the urea cycle (solid lines) and the nitric oxide (NO) pathway (dashed lines, yellow nodes). Overrepresentation of the Hb F-related gene set used in the analysis is shown in orange. The size of the orange strip increases with the level of gene representation in the query set. The urea cycle pathway was exported from the Reactome pathway database and edited to include and highlight the role of NO shown in yellow. Ac-CoA, acetyl coenzyme A; AMP, adenosine monophosphate; ARG1, arginase 1; ARG2, arginase 2; ARSUA, argininosuccinate; ASL, arginosuccinate lyase; ASS1, arginosuccinate synthase; ATP, adenosine triphosphate; CAP, carbamoyl phosphate; CoA-SH, coenzyme A; CPS1, carbamoyl phosphate synthase 1; FUMA, fumarate; L-Arg, L-arginine; L-Asp, L-aspartate; L-Cit, L-citrulline; L-Glu, L-glutamine; L-Orn, L-ornithine; NAcGlu, N-acetylglutamic acid; NAGS, N-acetylglutamate synthase; NOS1,2,3, nitric oxide synthase 1 (neuronal, nNOS), 2 (inducible, iNOS), 3 (endothelial, eNOS); OTC, ornithine transcarbamylase; Pi, inorganic phosphate; PPi, inorganic pyrophosphate.
